Reaction: H2O + D-Fructose 2,6-bisphosphate <-> Phosphate + D-Fructose 6-phosphate (SABIO-RK)
Pathways: Glycolysis/Gluconeogenesis
KEGG Reaction: R00763
MetaNetX Reaction: MNXR130293

Gallus gallus: fructose-2,6-bisphosphate 2-phosphatase (EC 3.1.3.46).
  - H2O + D-Fructose 2,6-bisphosphate => D-Fructose 6-phosphate + Phosphate; recombinant; pH 7.4; Km(D-Fructose 2,6-bisphosphate) 1.1e-07 ± 2e-08 M, Vmax 2.333e-07 ± 3.333e-08 katal g^-1, Ki(D-Fructose 6-phosphate) 1.03e-05 ± 1.4e-06 M
Gallus gallus: fructose-2,6-bisphosphate 2-phosphatase (EC 3.1.3.46), Q91348. Source: Involvement of the chicken liver 6-phosphofructo-2-kinase/fructose-2,6-bisphosphatase sequence His444-Arg-Glu-Arg in modulation of the bisphosphatase activity by its kinase domain (PMID 11439102).
  - H2O + D-Fructose 2,6-bisphosphate => Phosphate + D-Fructose 6-phosphate; tissue liver; recombinant; pH 7.4; Km(D-Fructose 2,6-bisphosphate) 1.2e-07 ± 2e-08 M, Vmax 6e-07 ± 8.333e-08 katal g^-1, Ki(D-Fructose 6-phosphate) 1.1e-05 ± 1.5e-06 M
  - H2O + D-Fructose 2,6-bisphosphate => Phosphate + D-Fructose 6-phosphate; tissue liver
  - H2O + D-Fructose 2,6-bisphosphate => D-Fructose 6-phosphate + Phosphate; tissue liver
  - D-Fructose 2,6-bisphosphate + H2O => D-Fructose 6-phosphate + Phosphate; tissue liver
  - D-Fructose 2,6-bisphosphate + H2O => Phosphate + D-Fructose 6-phosphate; tissue liver
Homo sapiens: fructose-2,6-bisphosphate 2-phosphatase (EC 3.1.3.46), PFKFB1 (P16118). Source: Tissue-specific structure/function differentiation of the liver isoform of 6-phosphofructo-2-kinase/fructose-2,6-bisphosphatase (PMID 12379646).
  - H2O + D-Fructose 2,6-bisphosphate => D-Fructose 6-phosphate + Phosphate; tissue liver; recombinant; pH 7.5, 30 °C; Km(D-Fructose 2,6-bisphosphate) 1e-06 M, concentration(D-Fructose 2,6-bisphosphate) 0.001 M, Vmax 7.5e-07 katal g^-1, Ki(D-Fructose 6-phosphate) 3.5e-06 M
Rattus norvegicus: fructose-2,6-bisphosphate 2-phosphatase (EC 3.1.3.46). Source: Purification and characterization of rat skeletal muscle fructose-6-phosphate,2-kinase:fructose-2,6-bisphosphatase (PMID 2542332).
  - H2O + D-Fructose 2,6-bisphosphate => Phosphate + D-Fructose 6-phosphate; tissue skeletal muscle; pH 7.5, 30 °C; Km(D-Fructose 2,6-bisphosphate) 4e-07 ± 1e-08 M, Vmax 2.567e-06 ± 1.4e-07 katal g^-1, Ki(D-Fructose 6-phosphate) 1.25e-05 ± 8e-07 M, concentration(D-Fructose 2,6-bisphosphate) 0 to 2e-05 M
Rattus norvegicus: fructose-2,6-bisphosphate 2-phosphatase (EC 3.1.3.46). Source: Study of the roles of Arg-104 and Arg-225 in the 2-kinase domain of 6-phosphofructo-2-kinase/fructose-2,6-bisphosphatase by site-directed mutagenesis (PMID 7619077).
  - D-Fructose 2,6-bisphosphate + H2O => Phosphate + D-Fructose 6-phosphate; tissue muscle; rate law Ping Pong; recombinant; pH 7, 30 °C; IC50(D-Fructose 6-phosphate) 1e-05 M, concentration(unknown compound) 0.1 mg/ml, Km(D-Fructose 2,6-bisphosphate) 7e-07 ± 1e-07 M, concentration(D-Fructose 6-phosphate) 1e-06 to 0.001 M, concentration(D-Fructose 2,6-bisphosphate) 3.5e-06 to 7e-06 M, Vmax 5.5e-07 ± 1.667e-08 katal g^-1
  - D-Fructose 2,6-bisphosphate + H2O => D-Fructose 6-phosphate + Phosphate; tissue muscle; concentration(D-Fructose 6-phosphate) 1e-06 to 0.001 M, Vmax 2e-07 ± 1.667e-08 katal g^-1, concentration(D-Fructose 2,6-bisphosphate) 0.000255 to 0.00051 M, Km(D-Fructose 2,6-bisphosphate) 5.1e-05 ± 7e-06 M, concentration(Enzyme) 0.1 mg/ml
Rattus norvegicus: fructose-2,6-bisphosphate 2-phosphatase (EC 3.1.3.46), Pfkfb1 (P07953). Source: Molecular cloning of the DNA and expression and characterization of rat testes fructose-6-phosphate,2-kinase:fructose-2,6-bisphosphatase (PMID 1651918).
  - H2O + D-Fructose 2,6-bisphosphate => Phosphate + D-Fructose 6-phosphate; tissue testis; recombinant; pH 7.5, 30 °C; Vmax 3.667e-07 ± 5.5e-08 katal g^-1, Km(D-Fructose 2,6-bisphosphate) 2.1e-05 ± 4.7e-06 M, Ki(D-Fructose 6-phosphate) 3.4e-06 ± 2e-07 M, concentration(D-Fructose 2,6-bisphosphate) 0.001 M
Rattus norvegicus: fructose-2,6-bisphosphate 2-phosphatase (EC 3.1.3.46), Pfkfb1 (P07953). Source: Phosphate dependency of phosphofructokinase 2 (PMID 2983989).
  - H2O + D-Fructose 2,6-bisphosphate => Phosphate + D-Fructose 6-phosphate; tissue liver; activated by GTP; EC50(Phosphate) 0.0005 M, concentration(D-Fructose 2,6-bisphosphate) 1e-06 M, concentration(GTP) 0.0001 M, concentration(Phosphate) 0.0001 to 0.0017 M
Rattus norvegicus: fructose-2,6-bisphosphate 2-phosphatase (EC 3.1.3.46), Pfkfb1 (P07953). Source: Fructose-2,6-bisphosphatase from rat liver (PMID 6282585).
  - H2O + D-Fructose 2,6-bisphosphate => D-Fructose 6-phosphate + Phosphate; tissue liver; activated by Mg2+, ATP; rate law Michaelis-Menten; pH 7.1, 30 °C; concentration(Mg2+) 0.002 M, Km(D-Fructose 2,6-bisphosphate) 8.3e-08 M, concentration(Phosphate) 0.005 M, concentration(ATP) 0.0025 M, concentration(D-Fructose 2,6-bisphosphate) 0 to 1.9e-06 M
  - D-Fructose 2,6-bisphosphate + H2O => Phosphate + D-Fructose 6-phosphate; tissue liver; activated by ATP, Mg2+; rate law Product inhibition; pH 7.1, 30 °C; concentration(D-Fructose 2,6-bisphosphate) 0 to 1.9e-06 M, Km(D-Fructose 2,6-bisphosphate) 3.7e-07 M, concentration(Phosphate) 0.005 M, concentration(ATP) 0.0025 M, concentration(Mg2+) 0.002 M, concentration(D-Fructose 6-phosphate) 5e-05 M
  - H2O + D-Fructose 2,6-bisphosphate => Phosphate + D-Fructose 6-phosphate; tissue liver; activated by GTP, Mg2+; EC50(GTP) 0.0001 M, concentration(Mg2+) 0.002 M, concentration(D-Fructose 2,6-bisphosphate) 2e-05 M
Rattus norvegicus: fructose-2,6-bisphosphate 2-phosphatase (EC 3.1.3.46), Pfkfb1 (P07953). Source: Differences in kinetic properties of phospho and dephospho forms of fructose-6-phosphate, 2-kinase and fructose 2,6-bisphosphatase (PMID 6323408).
  - H2O + D-Fructose 2,6-bisphosphate => D-Fructose 6-phosphate + Phosphate; tissue liver; pH 7.5, 30 °C; concentration(D-Fructose 2,6-bisphosphate) 0 to 4e-05 M, Km(D-Fructose 2,6-bisphosphate) 5e-07 M
  - D-Fructose 2,6-bisphosphate + H2O => D-Fructose 6-phosphate + Phosphate; tissue liver; pH 7.5, 30 °C; concentration(D-Fructose 6-phosphate) 0 to 3e-05 M, Ki(D-Fructose 6-phosphate) 3.5e-06 M, concentration(D-Fructose 2,6-bisphosphate) 2e-05 M
  - D-Fructose 2,6-bisphosphate + H2O => D-Fructose 6-phosphate + Phosphate; tissue liver; pH 7.5, 30 °C; concentration(D-Fructose 2,6-bisphosphate) 2e-05 M, Ki(D-Fructose 6-phosphate) 1e-05 M, concentration(D-Fructose 6-phosphate) 0 to 3e-05 M
Rattus norvegicus: fructose-2,6-bisphosphate 2-phosphatase (EC 3.1.3.46), Pfkfb1 (P07953). Source: Study of the roles of Arg-104 and Arg-225 in the 2-kinase domain of 6-phosphofructo-2-kinase/fructose-2,6-bisphosphatase by site-directed mutagenesis (PMID 7619077).
  - D-Fructose 2,6-bisphosphate + H2O => D-Fructose 6-phosphate + Phosphate; tissue liver; rate law Ping Pong; recombinant; pH 7, 30 °C; concentration(unknown compound) 0.1 mg/ml, concentration(D-Fructose 2,6-bisphosphate) 7.5e-06 to 1.5e-05 M, concentration(D-Fructose 6-phosphate) 1e-06 to 0.001 M, IC50(D-Fructose 6-phosphate) 3.4e-06 ± 3e-07 M, Vmax 2.667e-07 ± 1.667e-08 katal g^-1, Km(D-Fructose 2,6-bisphosphate) 1.5e-06 ± 1e-07 M
  - H2O + D-Fructose 2,6-bisphosphate => D-Fructose 6-phosphate + Phosphate; tissue liver; Vmax 9.667e-07 ± 5e-08 katal g^-1, concentration(Enzyme) 0.1 mg/ml, concentration(D-Fructose 2,6-bisphosphate) 7.5e-06 to 1.5e-05 M, Km(D-Fructose 2,6-bisphosphate) 1.5e-06 ± 1e-07 M, concentration(D-Fructose 6-phosphate) 1e-06 to 0.001 M, IC50(D-Fructose 6-phosphate) 3.2e-06 ± 2e-07 M
Rattus norvegicus: fructose-2,6-bisphosphate 2-phosphatase (EC 3.1.3.46), Pfkfb4 (P25114). Source: The active sites of fructose 6-phosphate,2-kinase: fructose-2, 6-bisphosphatase from rat testis. Roles of Asp-128, Thr-52, Thr-130, Asn-73, and Tyr-197 (PMID 9065453).
  - D-Fructose 2,6-bisphosphate + H2O => Phosphate + D-Fructose 6-phosphate; tissue testis; recombinant; pH 7.5, 25 °C; Km(D-Fructose 2,6-bisphosphate) 4e-08 M, kcat/Km(D-Fructose 2,6-bisphosphate) 3.3e+05 M^-1 s^-1, kcat 0.013 s^-1, concentration(D-Fructose 2,6-bisphosphate) 4e-09 to 2e-07 M
  - D-Fructose 2,6-bisphosphate + H2O => D-Fructose 6-phosphate + Phosphate; tissue testis; concentration(D-Fructose 2,6-bisphosphate) 8e-09 to 4e-07 M, kcat 0.036 s^-1, Km(D-Fructose 2,6-bisphosphate) 8e-08 M, kcat/Km(D-Fructose 2,6-bisphosphate) 4.5e+05 M^-1 s^-1
  - D-Fructose 2,6-bisphosphate + H2O => Phosphate + D-Fructose 6-phosphate; tissue testis; concentration(D-Fructose 2,6-bisphosphate) 5e-09 to 2.5e-07 M, Km(D-Fructose 2,6-bisphosphate) 5e-08 M, kcat 0.016 s^-1, kcat/Km(D-Fructose 2,6-bisphosphate) 3.2e+05 M^-1 s^-1
  - D-Fructose 2,6-bisphosphate + H2O => D-Fructose 6-phosphate + Phosphate; tissue testis; kcat 0.017 s^-1, concentration(D-Fructose 2,6-bisphosphate) 1.6e-08 to 8e-07 M, Km(D-Fructose 2,6-bisphosphate) 1.6e-07 M, kcat/Km(D-Fructose 2,6-bisphosphate) 1.1e+05 M^-1 s^-1
  - H2O + D-Fructose 2,6-bisphosphate => D-Fructose 6-phosphate + Phosphate; tissue testis; Km(D-Fructose 2,6-bisphosphate) 3e-08 M, kcat/Km(D-Fructose 2,6-bisphosphate) 4e+05 M^-1 s^-1, concentration(D-Fructose 2,6-bisphosphate) 3e-09 to 1.5e-07 M, kcat 0.012 s^-1
  - D-Fructose 2,6-bisphosphate + H2O => Phosphate + D-Fructose 6-phosphate; tissue testis; Km(D-Fructose 2,6-bisphosphate) 8e-08 M, concentration(D-Fructose 2,6-bisphosphate) 8e-09 to 4e-07 M, kcat/Km(D-Fructose 2,6-bisphosphate) 2.1e+05 M^-1 s^-1, kcat 0.017 s^-1
  - H2O + D-Fructose 2,6-bisphosphate => Phosphate + D-Fructose 6-phosphate; tissue testis; kcat 0.0079 s^-1, concentration(D-Fructose 2,6-bisphosphate) 6e-09 to 3e-07 M, Km(D-Fructose 2,6-bisphosphate) 6e-08 M, kcat/Km(D-Fructose 2,6-bisphosphate) 1.3e+05 M^-1 s^-1
  - D-Fructose 2,6-bisphosphate + H2O => Phosphate + D-Fructose 6-phosphate; tissue testis; Km(D-Fructose 2,6-bisphosphate) 7e-08 M, concentration(D-Fructose 2,6-bisphosphate) 7e-09 to 3.5e-07 M, kcat/Km(D-Fructose 2,6-bisphosphate) 1.9e+05 M^-1 s^-1, kcat 0.013 s^-1
  - H2O + D-Fructose 2,6-bisphosphate => D-Fructose 6-phosphate + Phosphate; tissue testis; concentration(D-Fructose 2,6-bisphosphate) 1.6e-08 to 8e-07 M, Km(D-Fructose 2,6-bisphosphate) 1.6e-07 M, kcat/Km(D-Fructose 2,6-bisphosphate) 5.8e+04 M^-1 s^-1, kcat 0.0092 s^-1
  - H2O + D-Fructose 2,6-bisphosphate => D-Fructose 6-phosphate + Phosphate; tissue testis; Km(D-Fructose 2,6-bisphosphate) 9e-08 M, concentration(D-Fructose 2,6-bisphosphate) 9e-09 to 4.5e-07 M, kcat/Km(D-Fructose 2,6-bisphosphate) 5.1e+05 M^-1 s^-1, kcat 0.046 s^-1
  - D-Fructose 2,6-bisphosphate + H2O => Phosphate + D-Fructose 6-phosphate; tissue testis; concentration(D-Fructose 2,6-bisphosphate) 6e-09 to 3e-07 M, Km(D-Fructose 2,6-bisphosphate) 6e-08 M, kcat 0.027 s^-1, kcat/Km(D-Fructose 2,6-bisphosphate) 4.5e+05 M^-1 s^-1
  - H2O + D-Fructose 2,6-bisphosphate => Phosphate + D-Fructose 6-phosphate; tissue testis; kcat 0.044 s^-1, kcat/Km(D-Fructose 2,6-bisphosphate) 6.3e+05 M^-1 s^-1, Km(D-Fructose 2,6-bisphosphate) 7e-08 M, concentration(D-Fructose 2,6-bisphosphate) 7e-09 to 3.5e-07 M
  - D-Fructose 2,6-bisphosphate + H2O => D-Fructose 6-phosphate + Phosphate; tissue testis; Km(D-Fructose 2,6-bisphosphate) 7e-08 M, kcat/Km(D-Fructose 2,6-bisphosphate) 5.6e+05 M^-1 s^-1, concentration(H2O) 7e-09 to 3.5e-07 M, kcat 0.039 s^-1
  - H2O + D-Fructose 2,6-bisphosphate => D-Fructose 6-phosphate + Phosphate; tissue testis; kcat 0.028 s^-1, Km(D-Fructose 2,6-bisphosphate) 1.2e-07 M, kcat/Km(D-Fructose 2,6-bisphosphate) 2.3e+05 M^-1 s^-1, concentration(D-Fructose 2,6-bisphosphate) 1.2e-08 to 6e-07 M
  - D-Fructose 2,6-bisphosphate + H2O => D-Fructose 6-phosphate + Phosphate; tissue testis; kcat/Km(D-Fructose 2,6-bisphosphate) 2.8e+05 M^-1 s^-1, Km(D-Fructose 2,6-bisphosphate) 4e-08 M, concentration(D-Fructose 2,6-bisphosphate) 4e-09 to 2e-07 M, kcat 0.011 s^-1
  - D-Fructose 2,6-bisphosphate + H2O => Phosphate + D-Fructose 6-phosphate; tissue testis; Km(D-Fructose 2,6-bisphosphate) 1.4e-07 M, kcat/Km(D-Fructose 2,6-bisphosphate) 1.2e+05 M^-1 s^-1, kcat 0.017 s^-1, concentration(D-Fructose 2,6-bisphosphate) 1.4e-08 to 7e-07 M
  - D-Fructose 2,6-bisphosphate + H2O => Phosphate + D-Fructose 6-phosphate; tissue testis; Km(D-Fructose 2,6-bisphosphate) 1.3e-07 M, kcat/Km(D-Fructose 2,6-bisphosphate) 2.4e+05 M^-1 s^-1, kcat 0.031 s^-1, concentration(D-Fructose 2,6-bisphosphate) 1.3e-08 to 6.5e-07 M
Rattus norvegicus: fructose-2,6-bisphosphate 2-phosphatase (EC 3.1.3.46), Pfkfb2 (Q9JJH5). Source: Expression and regulation of 6-phosphofructo-2-kinase/fructose-2,6-bisphosphatase isoenzymes white adipose tissue (PMID 10092861).
  - H2O + D-Fructose 2,6-bisphosphate => Phosphate + D-Fructose 6-phosphate; tissue white adipose tissue; concentration(D-Fructose 2,6-bisphosphate) 1e-05 M, IC50(D-Fructose 6-phosphate) 0.000108 M, Vmax 2.167e-08 ± 5e-09 mol s^-1 g^-1
Spinacia oleracea: fructose-2,6-bisphosphate 2-phosphatase (EC 3.1.3.46). Source: Purification and characterization of fructose-2,6-bisphosphatase, a substrate-specific cytosolic enzyme from leaves (PMID 2538421).
  - D-Fructose 2,6-bisphosphate + H2O => Phosphate + D-Fructose 6-phosphate; tissue leaf; rate law Michaelis-Menten; pH 7.3, 22 °C; concentration(D-Fructose 2,6-bisphosphate) 0 to 0.0004 M, Km(D-Fructose 2,6-bisphosphate) 3.2e-05 ± 2e-06 M, specific enz. activity 2.963e-05 M s^-1
  - D-Fructose 2,6-bisphosphate + H2O => D-Fructose 6-phosphate + Phosphate; tissue leaf; rate law Mixed product inhibition; pH 7.3, 22 °C; Ki(Phosphate) 0.00021 M, concentration(D-Fructose 2,6-bisphosphate) 1e-05 to 0.0005 M, concentration(Phosphate) 0 to 0.005 M
  - H2O + D-Fructose 2,6-bisphosphate => D-Fructose 6-phosphate + Phosphate; tissue leaf; inhibited by Magnesium chloride; rate law Competitive inhibition; pH 7.3, 22 °C; concentration(Magnesium chloride) 0 to 0.005 M, concentration(D-Fructose 2,6-bisphosphate) 1e-05 to 0.0005 M, Ki(Magnesium chloride) 0.0057 M
  - D-Fructose 2,6-bisphosphate + H2O => Phosphate + D-Fructose 6-phosphate; tissue leaf; inhibited by AMP; rate law Competitive inhibition; pH 7.3, 22 °C; concentration(AMP) 0 to 0.005 M, concentration(D-Fructose 2,6-bisphosphate) 1e-05 to 0.0005 M, Ki(AMP) 0.00095 M
Spinacia oleracea: fructose-2,6-bisphosphate 2-phosphatase (EC 3.1.3.46), O64983. Source: Kinetic properties of bifunctional 6-phosphofructo-2-kinase/fructose-2,6-bisphosphatase from spinach leaves (PMID 11856361).
  - D-Fructose 2,6-bisphosphate + H2O => Phosphate + D-Fructose 6-phosphate; tissue leaf; rate law Uncompetitive product inhibition; recombinant; pH 7.5, 25 °C; Ki(Phosphate) 0.0012 ± 0.00011 M, concentration(D-Fructose 2,6-bisphosphate) 2e-08 to 1e-07 M, Km(D-Fructose 2,6-bisphosphate) 6.59e-08 ± 4.58e-09 M, concentration(Phosphate) 0 to 0.005 M, Vmax 2.917e-08 ± 2e-09 katal g^-1
  - D-Fructose 2,6-bisphosphate + H2O => D-Fructose 6-phosphate + Phosphate; tissue leaf; rate law Mixed product inhibition; recombinant; pH 7.5, 25 °C; Vmax 2.75e-08 ± 3.667e-09 katal g^-1, concentration(D-Fructose 6-phosphate) 0 to 0.001 M, concentration(D-Fructose 2,6-bisphosphate) 2e-08 to 1e-07 M, Ki(D-Fructose 6-phosphate) 0.00155 ± 0.00014 M, Km(D-Fructose 2,6-bisphosphate) 6.19e-08 ± 3.17e-09 M, Ki(D-Fructose 6-phosphate) 0.00065 ± 3e-05 M
Spinacia oleracea: fructose-2,6-bisphosphate 2-phosphatase (EC 3.1.3.46), O64983. Source: Activities synthesizing and degrading fructose 2,6-bisphosphate in spinach leaves reside on different proteins (PMID 16593828).
  - D-Fructose 2,6-bisphosphate + H2O => Phosphate + D-Fructose 6-phosphate; tissue leaf; inhibited by Mg2+; pH 7.3, 25 °C; concentration(D-Fructose 2,6-bisphosphate) 0 to 1e-05 M, concentration(Mg2+) 0.0025 M, Km(D-Fructose 2,6-bisphosphate) 0.00021 M
  - D-Fructose 2,6-bisphosphate + H2O => D-Fructose 6-phosphate + Phosphate; tissue leaf; inhibited by Mg2+
Spinacia oleracea: fructose-2,6-bisphosphate 2-phosphatase (EC 3.1.3.46), O64983. Source: Purification and properties of spinach leaf phosphofructokinase 2/fructose 2,6-bisphosphatase (PMID 3023092).
  - H2O + D-Fructose 2,6-bisphosphate => D-Fructose 6-phosphate + Phosphate; tissue leaf; rate law Noncompetitive product inhibition; pH 7.6, 30 °C; Km(D-Fructose 2,6-bisphosphate) 2.4e-08 M, concentration(D-Fructose 2,6-bisphosphate) 0 to 1e-05 M, Vmax 6e-05 mol s^-1 g^-1, IC50(D-Fructose 6-phosphate) 0.00019 M
  - H2O + D-Fructose 2,6-bisphosphate => D-Fructose 6-phosphate + Phosphate; tissue leaf; rate law Noncompetitive product inhibition; pH 7.6, 30 °C; concentration(D-Fructose 2,6-bisphosphate) 0 to 1e-05 M, concentration(Phosphate) 0.001 M, Km(D-Fructose 2,6-bisphosphate) 7.5e-08 M, IC50(D-Fructose 6-phosphate) 0.00026 M, Vmax 7.667e-05 mol s^-1 g^-1
  - H2O + D-Fructose 2,6-bisphosphate => D-Fructose 6-phosphate + Phosphate; tissue leaf; rate law Noncompetitive product inhibition; pH 7.6, 30 °C; concentration(Phosphate) 0.005 M, Km(D-Fructose 2,6-bisphosphate) 3.6e-07 M, concentration(D-Fructose 2,6-bisphosphate) 0 to 1e-05 M, IC50(D-Fructose 6-phosphate) 0.00031 M, Vmax 8.833e-05 mol s^-1 g^-1
  - H2O + D-Fructose 2,6-bisphosphate => D-Fructose 6-phosphate + Phosphate; tissue leaf; rate law Noncompetitive product inhibition; pH 7.6, 30 °C; concentration(D-Fructose 2,6-bisphosphate) 0 to 1e-05 M, Km(D-Fructose 2,6-bisphosphate) 2.9e-06 M, concentration(Phosphate) 0.02 M, Vmax 0.000105 mol s^-1 g^-1, IC50(D-Fructose 6-phosphate) 0.00079 M